XMP biosynthesis via salvage pathway in Bacillus cereus (strain ATCC 10987 / NRS 248)

Class: Purine metabolism

Sub-pathway: XMP from xanthine
Step 1 of 1: Xanthine phosphoribosyltransferase, gene xpt (BCE_1697), UniProt Q73AS5, EC 2.4.2.22
  XMP + diphosphate = xanthine + 5-phospho-alpha-D-ribose 1-diphosphate [RHEA:10800]
  Location: Cytoplasm
  Function: Converts the preformed base xanthine, a product of nucleic acid breakdown, to xanthosine 5'-monophosphate (XMP), so it can be reused for RNA or DNA synthesis.
  Evidence for the pathway: by sequence model
